NFKBIB: innate immunity interactions
Curated in InnateDB. Organism: Homo sapiens.

- APP physically associates with NFKBIB (physical association). protein array, PMID 21832049